S-adenosyl-L-methionine salvage II

Organisms with evidence: Arabidopsis thaliana col, Camellia sinensis, Catharanthus roseus, Lupinus luteus, Mycobacterium tuberculosis, Rattus norvegicus
Source: MetaCyc

Identifier: PWY-5041
Synonyms: activated methyl cycle; SAM cycle; S-adenosyl-L-methionine cycle II
Pathway class: S-adenosyl-L-methionine Biosynthesis
Expected taxonomic range: Bacteria; Eukaryota
Key reactions: S-adenosylhomocysteine hydrolase
References: PMID 11418110, 18815415, 15215334

Summary:
About 20% of the L-methionine pool is used as a building block of proteins. The rest is converted to S-adenosyl-L-methionine (SAM), the major methyl donor in the cell. When SAM donates its methyl group, it is converted to S-adenosyl-L-homocysteine. This molecule can be recycled back to SAM via the S-adenosyl-L-methionine cycle, also known as the activated methyl cycle (AMC).

There are two main variations of this pathway, one found mostly in prokaryotes, while the other is found predominantly, but not exclusively, in eukaryotes (for example, it operates in Mycobacterium tuberculosis [PMID 18815415]. The main difference between the variants is the processing of S-adenosyl-L-homocysteine (SAH), the immediate product of the methylation reactions.

In the first pathway (described in S-adenosyl-L-methionine cycle I) SAH is first hydrolyzed to S-ribosyl-L-homocysteine by the MTA/SAH nucleosidase, followed by conversion to L-homocysteine by S-ribosylhomocysteine lyase. In the second pathway, which is described in S-adenosyl-L-methionine cycle II, SAH is hydrolyzed to L-homocysteine in a single step, catalyzed by S-adenosylhomocysteine hydrolase.

The cycle continues with the methylation of L-homocysteine to L-methionine using a methyl group from a methylated folate. In some organisms, including Homo sapiens, this reaction is catalyzed by a cobalamin-dependent methionine synthase (EC 2.1.1.13). In other organisms, such as Bacillus subtilis, the reaction is catalyzed by a cobalamin-independent methionine synthase (EC 2.1.1.14). Yet some organisms, such as Escherichia coli and Corynebacterium glutamicum, have both enzymes, as described in the pathway L-methionine biosynthesis III. In Escherichia coli the reaction catalyzed by the B12-dependent enzyme is more than 100-fold faster than the reaction catalyzed by the B12-independent isoenzyme [PMID 15215334].

Finally, the cycle is completed with the regeneration of SAM by S-adenosylmethionine synthetase.

About S-adenosylhomocysteine hydrolase: While the reaction catalyzed by this enzyme is reversible, the equilibrium favors the synthesis of S-adenosyl-L-homocysteine. Thus the removal of the hydrolysis product L-homocysteine is critical for the continuous operation of the cycle. This is achieved by the efficient conversion of L-homocysteine to L-methionine via methionine synthase.

Reactions in order:
1. S-adenosyl-L-homocysteine + H2O => L-homocysteine + adenosine (EC 3.13.2.1; ADENOSYLHOMOCYSTEINASE-RXN)
   enzyme: S-adenosylhomocysteine hydrolase, gene not recorded; inhibited by inosine, adenosine, p-hydroxymercuribenzoate (irreversible), N-ethylmaleimide (irreversible), L-homocysteine
   enzyme: S-adenosylhomocysteine hydrolase [Rattus norvegicus], encoded by Ahcy (P10760); inhibited by L-homocysteine (competitive)
   enzyme: adenosylhomocysteinase [Homo sapiens], encoded by AHCY (P23526)
2. 5-methyltetrahydropteroyl tri-L-glutamate + L-homocysteine => tetrahydropteroyl tri-L-glutamate + L-methionine (EC 2.1.1.14; HOMOCYSMET-RXN)
   enzyme: 5-methyltetrahydropteroyltriglutamate:homocysteine S-methyltransferase, gene not recorded (protein methionine synthase)
   enzyme: methionine synthase [Arabidopsis thaliana], encoded by AtMS2 (At3g03780); located in cytosol
   enzyme: cobalamin-independent homocysteine transmethylase [Escherichia coli], encoded by metE (b3829); cofactors: Zn2+; inhibited by EDTA, 5-methyl-tetrahydropteroyl-α-glutamylglutamate, pteroyl-γ-glutamyl-γ-glutamylglutamate (competitive), tetrahydropteroyl-α-glutamylglutamate (competitive); located in cytosol
   enzyme: cobalamin-independent homocysteine transmethylase [Bacillus subtilis], encoded by metE (BSU13180)
   enzyme: cobalamin-independent methionine synthase [Corynebacterium glutamicum], encoded by metE (Cgl1139)
   enzyme: homocysteine methyltransferase [Saccharomyces cerevisiae], encoded by met6 (YER091C)
   enzyme: methionine synthase, gene not recorded; inhibited by phosphate, EDTA
   enzyme: methionine synthase, gene not recorded
   enzyme: cobalamin-independent homocysteine transmethylase [Solanum tuberosum], encoded by StMS1
   enzyme: cobalamin-independent homocysteine transmethylase [Arabidopsis thaliana], encoded by AtMS1; located in cytosol
   enzyme: cobalamin-independent homocysteine transmethylase [Catharanthus roseus], encoded by metE; located in cytosol
3. ATP + L-methionine + H2O => S-adenosyl-L-methionine + phosphate + diphosphate (EC 2.5.1.6; S-ADENMETSYN-RXN)
   enzyme: methionine adenosyltransferase, gene not recorded; cofactors: Co2+, Mn2+, Mg2+; activated by ammonium, K+; inhibited by GTP, cycloleucine, diphosphate, phosphate, S-adenosyl-L-methionine, ADP, L-ethionine, CTP, triphosphate
   enzyme: methionine adenosyltransferase [Saccharomyces cerevisiae], encoded by sam2 (YDR502C)
   enzyme: methionine adenosyltransferase [Saccharomyces cerevisiae], encoded by sam1 (YLR180W); cofactors: Mg2+, K+; activated by S-adenosyl-L-methionine; inhibited by GTP (competitive), cycloleucine (competitive), diphosphate (competitive), triphosphate (competitive), S-adenosyl-L-methionine, (2S)-2-aminohex-4-ynoate (competitive), trifluoromethionine (competitive), (2S,4Z)-2-aminohex-4-enoate (competitive)
   enzyme: S-adenosylmethionine synthase [Homo sapiens], encoded by MAT2B (MSTP045) + MAT2A (P31153)
   enzyme: methionine adenosyltransferase [Helicobacter pylori], encoded by metK (HP_0197); cofactors: Mg2+
   enzyme: methionine adenosyltransferase [Rattus norvegicus], encoded by Mat1a (P13444); inhibited by diphosphate, S-adenosyl-L-methionine
   enzyme: S-adenosylmethionine synthetase [Homo sapiens], encoded by MAT1A (Q00266)
   enzyme: methionine adenosyltransferase [Arabidopsis thaliana], encoded by SAM1 (At1g02500)
   enzyme: methionine adenosyltransferase [Oryza sativa], encoded by SAMS2 (Os01g0323600)
   enzyme: methionine adenosyltransferase [Escherichia coli], encoded by metK (b2942); cofactors: K+, Mg2+; inhibited by diimidotriphosphate (competitive), adenylyl-imidodiphosphate (competitive), UO2+, phosphate (noncompetitive), diphosphate (noncompetitive), triphosphate (competitive), L-norleucine, S-adenosyl-L-methionine (competitive), 3-(sulfanylcarbamoyl)-L-alanine (competitive); located in cytosol
   enzyme: S-adenosylmethionine synthetase [Bacillus subtilis], encoded by metK (BSU30550); cofactors: Mg2+; activated by K+ (allosteric)
   enzyme: methionine adenosyltransferase [Catharanthus roseus], encoded by SAMS1; located in cytoplasm

Genes (17): Ahcy, AHCY, AtMS2, metE, met6, StMS1, AtMS1, sam2, sam1, MAT2B, MAT2A, metK, Mat1a, MAT1A, SAM1, SAMS2, SAMS1
